Biosynthesis of chevalone E in Aspergillus versicolor

Organism: Aspergillus versicolor (NCBI taxon 46472)
Biosynthetic class: PKS
Locus: LC422695.1, positions 817-17858. Evidence linking the locus to the compound: Heterologous expression
Annotation: completeness unknown, quality questionable.

Compounds
- chevalone E: SMILES CC1=CC(=O)C2=C(O[C@@]3(C)CC[C@H]4[C@@](C)(CC[C@H]5C(C)(C)[C@@H](O)CC[C@@]54C)[C@@H]3C2)O1; bioactivity: antibacterial at 16.0 µg/mL; database ids npatlas:NPA016726

Genes, in cluster order
- cle1 (BBG28471.1): polyketide synthase Cle1. predicted role: biosynthetic; domain order SAT - PKS_KS(Iterative-KS) - PKS_AT - PP-binding - PKS_PP
- cle2 (BBG28472.1): cytochrome P450 monooxygenase Cle2. predicted role: biosynthetic, additional; domains p450
- cle3 (BBG28473.1): flavin-dependent monooxygenase Cle3. predicted role: other
- cle4 (BBG28474.1): cytochrome P450 monooxygenase Cle4. predicted role: biosynthetic, additional; domains p450
- cle5 (BBG28475.1): prenyltransferase Cle5
- cle6 (BBG28476.1): geranylgeranyl pyrophosphate synthase Cle6. predicted role: biosynthetic; domains fung_ggpps, fung_ggpps2
- cle7 (BBG28477.1): terpene cyclase Cle7

References: doi:10.1039/C8QO01124A, doi:10.3390/md12105160